# THOC1
Organism: Homo sapiens
Identifier: Q96FV9
Protein name: THO complex subunit 1

Regulation collected from pathway and interaction resources:
Signalling regulators without a cited paper, each activates THOC1: FRK [Wang]
AR (Androgen receptor) regulates transcription of THOC1 [HTRIdb; PMID 20610535]
CEBPA (CCAAT/enhancer-binding protein alpha) induces transcription of THOC1 [DoRothEA-A, HTRI, HTRIdb, PAZAR, DoRothEA confidence A; PMID 17242690]
RELA (Transcription factor p65) induces transcription of THOC1 [ExTRI, IntAct, JASPAR, DoRothEA confidence C; PMID 22952718]
Binding partners, no direction known: MOAP1 [HuRI, IntAct; PMID 25416956, 31515488, 32296183]; RB1 [HPRD, Lit-BM-17, SPIKE; PMID 7525595, 16189514]; THOC3 [HINT, SPIKE; PMID 26496610, 33961781, 16189514]; THOC5 [HINT, IntAct, Lit-BM-17, SPIKE; PMID 19059247, 19165146, 23299939, 26496610, 33191911, 33961781, 37020021, 22365833, 15998806]

Intercellular roles and location: intracellular